# methionine---tRNA ligase
EC 6.1.1.10
Class: Ligases > Forming carbon-oxygen bonds > Ligases forming aminoacyl-tRNA and related compounds
Systematic name: L-methionine:tRNAMet ligase (AMP-forming)
Also called: methionyl-tRNA synthetase; methionyl-transfer ribonucleic acid synthetase; methionyl-transfer ribonucleate synthetase; methionyl-transfer RNA synthetase; methionine translase; MetRS

Reaction
ATP + L-methionine + tRNAMet = AMP + diphosphate + L-methionyl-tRNAMet

Reactions in KEGG
ATP + L-Selenomethionine + tRNA(Met) <=> AMP + Diphosphate + Selenomethionyl-tRNA(Met) (R04773)
ATP + L-Methionine + tRNA(Met) <=> AMP + Diphosphate + L-Methionyl-tRNA (R03659)

Substrates
ATP; L-methionine; tRNA(Met)

Products
AMP; diphosphate; L-methionyl-tRNA(Met)

Pathways
Selenocompound metabolism (map00450)
Aminoacyl-tRNA biosynthesis (map00970)
Metabolic pathways (map01100)

Comment
In those organisms producing N-formylmethionyl-tRNAfMet for translation initiation, this enzyme also recognizes the initiator tRNAfMet and catalyses the formation of L-methionyl-tRNAfMet, the substrate for EC 2.1.2.9, methionyl-tRNA formyltransferase.

Orthologs
methionyl-tRNA synthetase (MARS, metG, K01874): human MARS1, MARS2; budding yeast MSM1, MES1; Arabidopsis OVA1, AT4G13780; E. coli metG

History
EC 6.1.1.10 created 1961, modified 2002

References
Bergmann FH et al. The enzymic synthesis of amino acyl derivatives of ribonucleic acid. II. The preparation of leucyl-, valyl-, isoleucyl- and methionyl ribonucleic acid synthetases from Escherichia coli. J Biol Chem 236:1735-1740 (1961)
Lee CP et al. Striking effects of coupling mutations in the acceptor stem on recognition of tRNAs by Escherichia coli Met-tRNA synthetase and Met-tRNA transformylase. Proc Natl Acad Sci U S A 89:9262-6 (1992) PMID:1409632
